Target: EOMES
Organism: Homo sapiens
Identifier: O95936
Protein name: Eomesodermin homolog

Regulation collected from pathway and interaction resources:
- Signalling regulators without a cited paper, each activates EOMES: B2M, CD247, CD3D, CD3E, CD3G, CD8A, CD8B, HLA-A [Wang]
- Signalling regulators without a cited paper, each inhibits EOMES: IL12A, IL12B, IL12RB1, IL12RB2, JAK2, TYK2 [Wang]
- RUNX3 (Runt-related transcription factor 3) induces transcription of EOMES [GEREDB, NTNU.Curated; PMID 19139168, 20399120]
- MYCN (N-myc proto-oncogene protein) induces transcription of EOMES [HTRI, HTRIdb, DoRothEA confidence D; PMID 16093321]
- NEUROG2 (Neurogenin-2) induces transcription of EOMES [Pavlidis2021; PMID 22735158]
- POU5F1 (POU domain, class 5, transcription factor 1) represses transcription of EOMES [NTNU.Curated, SIGNOR, TRRUST, DoRothEA confidence D; PMID 17068183]
- TP53 (Cellular tumor antigen p53) induces transcription of EOMES [ORegAnno, DoRothEA confidence D; PMID 15843459]
- hsa-miR-106b targets the mRNA of EOMES [miRTarBase; PMID 20709030]

Intercellular roles and location: intracellular